# NagR regulon

Organism: Xanthomonas campestris pv. campestris str. ATCC 33913
Source: RegPrecise 3
Regulator type: Transcription factor
Regulation mode: repressor
Size: 7 genes in 6 operons
Method: comparative genomics reconstruction; positions are relative to the first gene's start codon

Regulated operons:
Operon nixA
  Site: GCTGATAACGTTGTCAGC at -340 (score 5.6)
  nixA (XCC3408): N-acetylglucosamine-regulated TonB-dependent outer membrane receptor
Operon nixD
  Site: GTTGACAACGCTGTCAAC at -355 (score 6)
  nixD (XCC2887): N-acetylglucosamine-regulated TonB-dependent outer membrane receptor
Operon nixB
  Site: GTTGACACCGATGTCATC at -161 (score 5.7)
  nixB (XCC0531): N-acetylglucosamine-regulated TonB-dependent outer membrane receptor
Operon naxA
  Site: GATGACAACGATGGCACT at -178 (score 5.4)
  naxA (XCC3045): N-acetylglucosamine-regulated TonB-dependent outer membrane receptor
Operon nagK2
  Site: GCTGACAACGTTGTCTAC at -81 (score 5.7)
  nagK2 (XCC2886): Predicted N-acetylglucosamine kinase, glucokinase-like (EC 2.7.1.59)
Operon nagK2-nixC
  Site: ATTGACAGCGTTGTCATC at -83 (score 6.2)
  nagK2 (XCC2943): Predicted N-acetylglucosamine kinase, glucokinase-like (EC 2.7.1.59)
  nixC (XCC2944): N-acetylglucosamine-regulated TonB-dependent outer membrane receptor

Biological process: N-acetylglucosamine utilization
Effector: N-acetylglucosamine
Regulator family: LacI
Regulator locus tag: XCC3412
Regulog: NagR - Xanthomonadales
